MNXR121494: reaction in the MetaNetX namespace

Reaction: NADH (MNXM10) + 3-carboxy-9-(methylsulfanyl)-2-oxononanoate (MNXM164248) + 3 H(+) (MNXM1) = 3-(6'-Methylthio)hexylmalic acid (MNXM5507) + NAD(+) (MNXM8)
Mass and charge balanced.

The same reaction in each source database:
- MetaCyc RXN-18202: 3-[(6'-methylsulfanyl)hexyl]malate + NAD+ <=> 3-carboxy-9-(methylsulfanyl)-2-oxononanoate + NADH + H+
- ModelSEED rxn44471: NAD + 3-(6'-Methylthio)hexylmalate = NADH + H+ + 3-carboxy-9-(methylsulfanyl)-2-oxononanoate
